a cytidine in mRNA + S-adenosyl-L-methionine = a 5-methylcytidine in mRNA + S-adenosyl-L-homocysteine + H(+)
Rhea reaction RHEA:61464

Left side:
- a cytidine in mRNA: GENERIC:15145; reactive part CMP residue (CHEBI:82748)
- S-adenosyl-L-methionine [S-adenosyl-L-methionine zwitterion]: CHEBI:59789; formula C15H23N6O5S, charge 1; SMILES C[S+](CC[C@H]([NH3+])C(=O)[O-])C[C@H]1O[C@@H](n2cnc3c(N)ncnc32)[C@H](O)[C@@H]1O
Right side:
- a 5-methylcytidine in mRNA: GENERIC:15826; reactive part 5-methylcytidine 5'-phosphate residue (CHEBI:74483)
- S-adenosyl-L-homocysteine [S-adenosyl-L-homocysteine zwitterion]: CHEBI:57856; formula C14H20N6O5S, charge 0; SMILES Nc1ncnc2c1ncn2[C@@H]1O[C@H](CSCC[C@H]([NH3+])C(=O)[O-])[C@@H](O)[C@H]1O
- H(+) [hydron]: CHEBI:15378; formula H, charge 1; SMILES [H+]
Reaction SMILES (left to right): *O[C@H]1[C@@H](O)[C@H](N2C=CC(N)=NC2=O)O[C@@H]1COP(*)(=O)[O-].C[S+](CC[C@H]([NH3+])C(=O)[O-])C[C@H]1O[C@@H](N2C=NC3=C2N=CN=C3N)[C@H](O)[C@@H]1O>>*O[C@H]1[C@@H](O)[C@H](N2C=C(C)C(N)=NC2=O)O[C@@H]1COP(*)(=O)[O-].NC1=NC=NC2=C1N=CN2[C@@H]1O[C@H](CSCC[C@H]([NH3+])C(=O)[O-])[C@@H](O)[C@H]1O.[H+]
Status: approved, chemically balanced.
Gene Ontology function: GO:0062152 mRNA (cytidine-5-)-methyltransferase activity
Specific form of: a cytidine in RNA + S-adenosyl-L-methionine = a 5-methylcytidine in RNA + S-adenosyl-L-homocysteine + H(+) (RHEA:61460)

Enzymes curated in Swiss-Prot (10 proteins, 6 organisms):
- Homo sapiens (Human): NSUN2, RNA cytosine C(5)-methyltransferase NSUN2 (Q08J23; physiological direction left-to-right; experimental; PMID:22395603, PMID:28418038, PMID:31358969, PMID:34556860); NSUN4, 5-cytosine rRNA methyltransferase NSUN4 (Q96CB9; experimental; PMID:39019044)
- Mus musculus (Mouse): Nsun2, RNA cytosine C(5)-methyltransferase NSUN2 (Q1HFZ0; physiological direction left-to-right; experimental; PMID:23871666); Nsun4, 5-cytosine rRNA methyltransferase NSUN4 (Q9CZ57; by similarity)
- Bos taurus (Bovine): NSUN4, 5-cytosine rRNA methyltransferase NSUN4 (Q0V8R7; by similarity)
- Gallus gallus (Chicken): NSUN2, RNA cytosine-C(5)-methyltransferase NSUN2 (Q5ZLV4; physiological direction left-to-right; by similarity)
- Xenopus laevis (African clawed frog): nsun2, RNA cytosine-C(5)-methyltransferase NSUN2 (Q4V7N2; physiological direction left-to-right; by similarity); nsun4, 5-cytosine rRNA methyltransferase NSUN4 (Q5M7E3; by similarity)
- Xenopus tropicalis (Western clawed frog) (Silurana tropicalis): nsun2, RNA cytosine-C(5)-methyltransferase NSUN2 (Q28E61; physiological direction left-to-right; by similarity); nsun4, 5-cytosine rRNA methyltransferase NSUN4 (Q66KI9; by similarity)

Literature: PMID:23871666, PMID:31358969
